Organism: Homo sapiens

Regulation collected from pathway and interaction resources:
1. AR (Androgen receptor) regulates transcription of [this gene product] [HTRIdb; PMID 20610535]
2. TRIM28 (Transcription intermediary factor 1-beta) regulates transcription of [this gene product] [PAZAR; PMID 17542650]
3. hsa-miR-122a;hsa-miR-122 targets the mRNA of [this gene product] [miRTarBase; PMID 19296470]

Intercellular roles and location: intracellular, plasma membrane, receptor

Target: DSTYK
Identifier: Q6XUX3
Protein name: Dual serine/threonine and tyrosine protein kinase